Organism: Mus musculus
Source: miRTarBase
Content: experimentally tested microRNA to target interactions; genes are those of the organism named

Weak evidence from HITS-CLIP聽, PMID 24038734 (1):
Akap11

microRNA: hsa-miR-1228-3p
